SynGO synapse annotation of Bcan
Organism: Mus musculus
Type: Gene Ontology causal activity model
Rationale: BCAN controls AMPARs and Kv channels. Using immunoprecipitation assays and high-resolution microscopy on primary culture parvalbumin (PV)-positive neurons, it is shown that the synaptic localization of GluA1-containing AMPA receptors as well as of Kv1.3 and Kv1.1 potassium channels is downregulated in the absence of Brevican. Fig. 3 and Fig. S3 imply that BCAN is necessary for the maturation.. Experimental description: "Hippocampi from E18 mouse embryos (both sexes) were dissected...", Supplemental e5

Annotated activities:
1. activity of Bcan [cell fractionation, cell-based assay, direct assay, immunodetection assay, knockout, qualitative western immunoblotting, super-resolution microscopy: PMID 28712654]
   part of: synapse maturation (occurs in glutamatergic synapse (part of hippocampal formation)) [PMID 28712654]

Gene products: Bcan